Compensatory activation of IFN signaling pathways in macrophages through activating the downstream genes of IFNsA
Macrophage Response to Avirulent and Virulent Mycobacterium tuberculosis and Anti-TB Effects of Exosome Treatment. Li Yang, et al. Genomics Proteomics Bioinformatics. 2025 Dec;23(6). PMC13234453, F4

Compensatory activation of IFN signaling pathways in macrophages through activating the downstream genes of IFNsA. The activation of IFN signaling pathway after H37Rv infection. B. The activation of IFN signaling pathway after H37Ra infection. Pink circles represent molecules that match differential genes, and filled colors represent fold change. C. IFN pathway simulation network of H37Rv infection. D. IFN pathway simulation network of H37Ra infection. The IFNs in the circle are predicted upstream regulators, and the circular arrangement of molecules on the right represents the downstream DEGs that support IFN activation. The left eight predicted upstream regulators in dashed boxes represent the target molecules in simulation networks that have common downstream DEGs for IFN activation. IFN, interferon

Automatic matches of the figure's words to Homo sapiens gene names (unchecked): IRF3, IRF5, IRF7, TNF
